Organism: Homo sapiens

Complexes listed under this subunit:
[this subunit] x3 [PDB; PDB:8hc0]

Subunit: ADGRF1